Text mining of the figure suggests these Homo sapiens genes: TNF, TRADD, TRAF6, MYD88, TLR4

Caption: NF-κB Signaling Pathway. A cartoon representing the cascade of biochemical events that are initiated by various stimuli, eventually leading to NF-κB nuclear translocation and transcriptional activation. Recruitment of different adaptor molecules to different receptor complexes coupled with activation of different downstream kinases is shown. There are mainly two signaling pathways leading to NF-κB activation, classical (also known as canonical) and alternative. The formation and activation of the IKK complex, which consists of catalytically active kinases (e.g., IKKα, IKKβ, and IKKγ) and noncatalytic regulatory proteins (e.g., NEMO and ELKS), is a universal event in both signaling pathways. In the classical signaling pathway, ligand binding to a cell surface receptor leads to the recruitment of adaptor proteins (e.g., TRAF6) to the receptor, leading to the recruitment of IKK complex and subsequent phosphorylation and degradation of the IκB proteins. Unlike the classical signaling pathway, the alternative signaling pathway, which is normally triggered by non-proinflammatory cytokines (e.g., LTβ, BAFF, and CD40L) as well as some viruses (e.g., HTLV and EBV), does not allow the recruitment of NEMO. Instead, ligand binding to a cell surface receptor leads to the recruitment of NIK, which in turn phosphorylates and activates IKKα dimers. Typically, the classical signaling pathway leads to the activation of NF-κB dimers consisting of RelA, c-Rel, RelB, and p50, while the alternative signaling pathway leads to the activation of NF-κB dimers consisting primarily of RelB and p52.
Paper: Regulation of IκBα Function and NF-κB Signaling: AEBP1 Is a Novel Proinflammatory Mediator in Macrophages. Amin Majdalawieh, et al. Mediators Inflamm. 2010;2010:823821. PMC2855089, F2
Pathway figure: NFKB Signaling Pathway
